Equation: beta-lactose + O2 = lactobiono-1,5-lactone + H2O2
Left side:
- beta-lactose [β-lactose]: CHEBI:36218; formula C12H22O11, charge 0; SMILES OC[C@H]1O[C@@H](O[C@H]2[C@H](O)[C@@H](O)[C@H](O)O[C@@H]2CO)[C@H](O)[C@@H](O)[C@H]1O
- O2 [dioxygen]: CHEBI:15379; formula O2, charge 0; SMILES O=O
Right side:
- lactobiono-1,5-lactone: CHEBI:143068; formula C12H20O11, charge 0; SMILES O=C1O[C@H](CO)[C@@H](O[C@@H]2O[C@H](CO)[C@H](O)[C@H](O)[C@H]2O)[C@H](O)[C@H]1O
- H2O2 [hydrogen peroxide]: CHEBI:16240; formula H2O2, charge 0; SMILES OO
Reaction SMILES (left to right): OC[C@H]1O[C@@H](O[C@H]2[C@H](O)[C@@H](O)[C@H](O)O[C@@H]2CO)[C@H](O)[C@@H](O)[C@H]1O.O=O>>O=C1O[C@H](CO)[C@@H](O[C@@H]2O[C@H](CO)[C@H](O)[C@H](O)[C@H]2O)[C@H](O)[C@H]1O.[H]OO[H]
Status: approved, chemically balanced.

Enzymes curated in Swiss-Prot (3 proteins, 3 organisms):
- Chondrus crispus (Carrageen Irish moss) (Polymorpha crispa): HOX (P93762; experimental; PMID:9111074)
- Microdochium nivale (Pink snow mold) (Lanosa nivalis): MnCO (I1SB12; experimental; PMID:11179980)
- Sarocladium strictum (Black bundle disease fungus) (Acremonium strictum): gluO (Q6PW77; experimental; PMID:16332885)

Literature: PMID:11179980

Enzyme classification: EC 1.1.3.5, hexose oxidase
Comment: Published in: Kulys, J., Tetianec, L. and Schneider, P. Specificity and kinetic parameters of recombinant Microdochium nivale carobhydrate oxidase. J. Mol. Catal. B (2001) 13: 95-101
Rhea entry RHEA:59352.
